Relations of Homo sapiens RPS26 in Comparative Toxicogenomics Database, through Pathway Commons
This database curates links between chemicals and genes. Its gene-to-gene pairs are inferred by rule, often only because both genes are linked to the same chemical, so the cited papers may not show a direct effect.

RPS26 has its expression controlled by NAT10 [PMID 35877022].
RPS26 has its state changed by AQP7 [PMID 11972053, 32406909]; AQP9 [PMID 11972053, 19341753, 32406909]; AS3MT [PMID 28537708, 32406909]; CTSL [PMID 23968587, 32406909]; GSTO1 [PMID 16930657, 32406909]; OGA; PNP [PMID 12928150, 19248796, 32406909]; SLCO1B1 [PMID 16479312, 32406909].
RPS26 is affected by (+)-catechin [PMID 24763279]; 17beta-hydroxy-17-methylestra-4,9,11-trien-3-one [PMID 17220478]; 2,2',4,4'-Tetrabromodiphenyl ether [PMID 31675489]; 2,4,6-tribromophenol [PMID 31675489]; 2,4-dibromophenyl 2,4,6-tribromophenyl ether [PMID 31675489]; 3,3',5,5'-tetrabromobisphenol A [PMID 31675489]; 5-fluorouracil [PMID 16584549]; Bisphenol B [PMID 34186270]; arsenite(3-) [PMID 32406909]; benzo[a]pyrene [PMID 33278487]; bisphenol A [PMID 29275510, 30903817, 31675489, 33221593, 35598803]; caffeine [PMID 31195006]; copper(II) sulfate [PMID 19549813, 20599845]; decabromodiphenyl ether [PMID 31675489]; diuron [PMID 35967413]; enzyme inhibitor [PMID 23301498]; ivermectin [PMID 32959892]; lead(0) [PMID 31636367]; leflunomide [PMID 28988120]; nickel atom [PMID 23195993]; quercetin [PMID 35688186]; ribonucleotide; sodium arsenite [PMID 30528433]; testosterone [PMID 33359661]; valproic acid [PMID 23179753].
RPS26 is in a complex with G3BP1; NDRG1.